(24S)-methylcholest-5-en-3beta-ol (cpd25054) in ModelSEED biochemistry

formula C28H48O, charge 0, mass 400.0; SMILES CC(C)[C@@H](C)CC[C@@H](C)[C@H]1CC[C@H]2[C@@H]3CC=C4C[C@@H](O)CC[C@]4(C)[C@H]3CC[C@]12C; InChIKey SGNBVLSWZMBQTH-ZRUUVFCLSA-N

Synonyms: (24S)-24-methyl-5-cholestene-3beta-ol; (3beta)-ergost-5-en-3-ol; 24-epi-campesterol; 24-methyl-5-cholestene-3beta-ol; delta22-dihydrobrassicasterol; delta5-campesterol; ergost-5-en-3beta-ol

MetaCyc CPD-8134

Formed in:
- 2 H+ + 24-methyldesmosterol <=> (24S)-methylcholest-5-en-3beta-ol (rxn24846, EC 1.3.-.-)
- NADPH + H+ + Brassicasterol => NADP + (24S)-methylcholest-5-en-3beta-ol (rxn30959)
- 24-methyldesmosterol + Donor-H2 <=> Acceptor + (24S)-methylcholest-5-en-3beta-ol (rxn44907)
- NADPH + H+ + 24-Methylenecholesterol => NADP + (24S)-methylcholest-5-en-3beta-ol (rxn58787)
- NADPH + H+ + 24-methyldesmosterol => NADP + (24S)-methylcholest-5-en-3beta-ol (rxn59664)
Consumed in:
- NADPH + O2 + H+ + (24S)-methylcholest-5-en-3beta-ol => 2 H2O + NADP + Brassicasterol (rxn24845, EC 1.3.1.-)
- O2 + Reduced flavin + (24S)-methylcholest-5-en-3beta-ol <=> 2 H2O + H+ + Brassicasterol + Flavin (rxn42692, EC 1.14.19.41)